Curated chemical-gene interactions, Comparative Toxicogenomics Database
Organism: Mus musculus

The compound results in decreased expression of protein:
- Bcl2, Cdh2, Ldha, Pcna, Snai1, Vegfa (PMID 36641037)
- Apoa1, Apoc3 (PMID 16297877)

The compound results in decreased expression of mRNA:
- Hif1a, Ldha, Myc (PMID 36641037)
- Ppara (PMID 16297877)

The compound results in decreased phosphorylation of protein:
- Egfr, Mtor, Pik3r1 (PMID 36641037)

The compound results in increased expression of mRNA:
- Apoa1, Apoc3 (PMID 16297877)

The compound results in increased cleavage of protein:
- Casp3, Casp9 (PMID 36641037)

The compound results in increased expression of protein:
- Bax (PMID 36641037)

Interactions in context:
- the compound inhibits the reaction [pirinixic acid results in decreased expression of APOA1 mRNA] (PMID 16297877)
- the compound inhibits the reaction [pirinixic acid results in decreased expression of APOA1 protein] (PMID 16297877)
- PPARA protein affects the reaction [the compound inhibits the reaction [pirinixic acid results in decreased expression of APOA1 mRNA]] (PMID 16297877)
- PPARA protein affects the reaction [the compound results in increased expression of APOA1 mRNA] (PMID 16297877)
- the compound inhibits the reaction [pirinixic acid results in decreased expression of APOC3 mRNA] (PMID 16297877)
- the compound inhibits the reaction [pirinixic acid results in decreased expression of APOC3 protein] (PMID 16297877)
- PPARA protein affects the reaction [the compound inhibits the reaction [pirinixic acid results in decreased expression of APOC3 mRNA]] (PMID 16297877)
- PPARA protein affects the reaction [the compound results in increased expression of APOC3 mRNA] (PMID 16297877)
- the compound inhibits the reaction [bisphenol A results in increased expression of BAX protein] (PMID 22269103)
- the compound inhibits the reaction [Chlorpyrifos results in increased expression of BAX mRNA] (PMID 36152060)
- the compound inhibits the reaction [bisphenol A results in decreased expression of BCL2 protein] (PMID 22269103)
- the compound inhibits the reaction [Chlorpyrifos results in decreased expression of CAT protein] (PMID 36152060)
- the compound inhibits the reaction [Chlorpyrifos results in increased expression of GOT1 protein] (PMID 36152060)
- the compound inhibits the reaction [Chlorpyrifos results in increased expression of GPT protein] (PMID 36152060)
- the compound inhibits the reaction [bisphenol A results in decreased activity of GSR protein] (PMID 22269103)
- the compound inhibits the reaction [Chlorpyrifos results in decreased expression of HMOX1 mRNA] (PMID 36152060)
- the compound inhibits the reaction [bisphenol A results in increased phosphorylation of MAPK1 protein] (PMID 22269103)
- the compound inhibits the reaction [bisphenol A results in increased phosphorylation of MAPK3 protein] (PMID 22269103)
- the compound inhibits the reaction [Chlorpyrifos results in decreased expression of NFE2L2 mRNA] (PMID 36152060)
- the compound inhibits the reaction [Chlorpyrifos results in increased expression of NFKB1 mRNA] (PMID 36152060)
- the compound inhibits the reaction [pirinixic acid results in increased activity of PPARA protein] (PMID 16297877)
- the compound inhibits the reaction [pirinixic acid results in increased expression of PPARA mRNA] (PMID 16297877)
- the compound inhibits the reaction [Chlorpyrifos results in decreased expression of SOD1 protein] (PMID 36152060)
- the compound inhibits the reaction [Chlorpyrifos results in increased expression of TIMP1 mRNA] (PMID 36152060)
- the compound inhibits the reaction [Chlorpyrifos results in decreased expression of XIAP mRNA] (PMID 36152060)

Effects on cell and tissue processes:
- the compound inhibits the reaction [bisphenol A results in increased apoptotic process], in Sertoli Cells, Cell Line (PMID 22269103)
- the compound results in increased apoptotic process, in Brain, Cell Line, Tumor (PMID 36641037)
- the compound results in decreased cell migration, in Brain, Cell Line, Tumor (PMID 36641037)
- the compound inhibits the reaction [bisphenol A results in decreased cell population proliferation], in Sertoli Cells, Cell Line (PMID 22269103)
- the compound results in decreased cell population proliferation, in Brain, Cell Line, Tumor (PMID 36641037)
- the compound inhibits the reaction [bisphenol A results in decreased glutathione biosynthetic process], in Sertoli Cells, Cell Line (PMID 22269103)
- the compound inhibits the reaction [bisphenol A results in decreased glutathione peroxidase activity], in Sertoli Cells, Cell Line (PMID 22269103)
- the compound results in decreased lactate biosynthetic process, in Brain, Cell Line, Tumor (PMID 36641037)
- the compound inhibits the reaction [Chlorpyrifos results in increased membrane lipid catabolic process], in Liver (PMID 36152060)
- the compound results in increased positive regulation of hematopoietic stem cell proliferation, in Bone Marrow, Hematopoietic Stem Cells, Cells, Cultured (PMID 14571617)
- the compound inhibits the reaction [bisphenol A results in decreased superoxide dismutase activity], in Sertoli Cells, Cell Line (PMID 22269103)

Compound: Ginsenosides (MeSH D036145)
